Valine, leucine, and isoleucine metabolism in Escherichia coli DH5[alpha]
Subsystem of iEC1368_DH5a, a genome-scale metabolic model of Escherichia coli DH5[alpha]. It holds 16 reactions and 15 genes.
The model file names no subsystems; reactions are grouped by the subsystem or pathway that their identifiers have in BiGG, VMH, KEGG or MetaCyc, so a group may be only a fragment of its pathway.

reaction | equation | compartment | EC | gene rule | PMID
DHAD1: Dihydroxy-acid dehydratase (2,3-dihydroxy-3-methylbutanoate) | (R)-2,3-Dihydroxy-3-methylbutanoate -> 3-Methyl-2-oxobutanoate + H2O | cytosol | 4.2.1.9 | IlvD [locus_3168] | -
IPPS: 2-isopropylmalate synthase | 3-Methyl-2-oxobutanoate + Acetyl-CoA + H2O -> 3-Carboxy-3-hydroxy-4-methylpentanoate + CoA + H+ | cytosol | 2.3.3.13 | LeuA [locus_1564] | -
IPPMIb: 2-isopropylmalate hydratase | 2-Isopropylmaleate + H2O <-> 3-Carboxy-3-hydroxy-4-methylpentanoate | cytosol | 4.2.1.33 | LeuD [locus_1567] and LeuC [locus_1566] | -
VALTA: Valine transaminase | 2-Oxoglutarate + L-Valine <-> 3-Methyl-2-oxobutanoate + L-Glutamate | cytosol | 2.6.1.42, 2.6.1.6 | IlvE [locus_3169] | -
VPAMTr_copy1: Valine-pyruvate aminotransferase | 3-Methyl-2-oxobutanoate + L-Alanine <-> Pyruvate + L-Valine | cytosol | 2.6.1.66 | AvtA [locus_2977] | -
ACHBS: 2-aceto-2-hydroxybutanoate synthase | 2-Oxobutanoate + H+ + Pyruvate -> (S)-2-Aceto-2-hydroxybutanoate + CO2 | cytosol | 2.2.1.6 | (IlvN [locus_1881] and IlvB [locus_1880]) or (IlvI [locus_1559] and IlvH [locus_1558]) | -
KARA2: Ketol-acid reductoisomerase (2-Acetolactate) | (S)-2-Aceto-2-hydroxybutanoate + H+ + NADPH <-> (R)-2,3-Dihydroxy-3-methylpentanoate + NADP+ | cytosol | 1.1.1.86 | IlvC [locus_3165] | -
DHAD2: Dihydroxy-acid dehydratase (2,3-dihydroxy-3-methylpentanoate) | (R)-2,3-Dihydroxy-3-methylpentanoate -> (S)-3-Methyl-2-oxopentanoate + H2O | cytosol | 4.2.1.9 | IlvD [locus_3168] | -
ILETA: Isoleucine transaminase | 2-Oxoglutarate + L-Isoleucine <-> (S)-3-Methyl-2-oxopentanoate + L-Glutamate | cytosol | 2.6.1.42 | IlvE [locus_3169] | -
LEUTAi: Leucine transaminase (irreversible) | 4-Methyl-2-oxopentanoate + L-Glutamate -> 2-Oxoglutarate + L-Leucine | cytosol | 2.6.1.42, 2.6.1.6, 2.6.1.67 | IlvE [locus_3169] or TyrB [locus_1074] | -
ACLS: Acetolactate synthase | H+ + 2 Pyruvate -> (S)-2-Acetolactate + CO2 | cytosol | 2.2.1.6 | (IlvN [locus_1881] and IlvB [locus_1880]) or (IlvI [locus_1559] and IlvH [locus_1558]) | -
KARA1: Ketol-acid reductoisomerase (2,3-dihydroxy-3-methylbutanoate) | (R)-2,3-Dihydroxy-3-methylbutanoate + NADP+ <-> (S)-2-Acetolactate + H+ + NADPH | cytosol | 1.1.1.86, 1.1.1.383 | IlvC [locus_3165] | -
IPMD: 3-isopropylmalate dehydrogenase | 3-Carboxy-2-hydroxy-4-methylpentanoate + NAD+ -> 3-Carboxy-4-methyl-2-oxopentanoate + H+ + NADH | cytosol | 1.1.1.85 | LeuB [locus_1565] | -
OMCDC: 2-Oxo-4-methyl-3-carboxypentanoate decarboxylation | 3-Carboxy-4-methyl-2-oxopentanoate + H+ -> 4-Methyl-2-oxopentanoate + CO2 | cytosol | 1.1.1.85 | none (spontaneous) | -
IPPMIa: 3-isopropylmalate dehydratase | 3-Carboxy-2-hydroxy-4-methylpentanoate <-> 2-Isopropylmaleate + H2O | cytosol | 4.2.1.33 | LeuD [locus_1567] and LeuC [locus_1566] | -
THRD_L: L-threonine deaminase | L-Threonine -> 2-Oxobutanoate + Ammonium | cytosol | 4.3.1.19 | TdcB [locus_1718] or IlvA [locus_3167] | -